Reaction: UDP-N-acetyl-alpha-D-galactosamine + a 3-O-[beta-D-GlcA-(1->3)-beta-D-GalNAc-(1->4)-beta-D-GlcA-(1->3)-beta-D-Gal-(1->3)-beta-D-Gal-(1->4)-beta-D-Xyl]-L-seryl-[protein] = UDP + a 3-O-[beta-D-GalNAc-(1->4)-beta-D-GlcA-(1->3)-beta-D-GalNAc-(1->4)-beta-D-GlcA-(1->3)-beta-D-Gal-(1->3)-beta-D-Gal-(1->4)-beta-D-Xyl]-L-seryl-[protein] + H(+)
Mass and charge balanced.
Compounds:
- UDP-N-acetyl-alpha-D-galactosamine (MNXM1100890; chebi:67138), C17H25N3O17P2, charge -2, SMILES CC(=O)N[C@H]1[C@@H](OP(=O)([O-])OP(=O)([O-])OC[C@H]2O[C@@H](N3C=CC(=O)NC3=O)[C@H](O)[C@@H]2O)O[C@H](CO)[C@H](O)[C@@H]1O
- a 3-O-[beta-D-GlcA-(1->3)-beta-D-GalNAc-(1->4)-beta-D-GlcA-(1->3)-beta-D-Gal-(1->3)-beta-D-Gal-(1->4)-beta-D-Xyl]-L-seryl-[protein] (MNXM148183; metacycM:GlcA-GalNAc-GlcA-Gal-Gal-Xyl-Proteins), C40H60N2O33*2, charge -2, SMILES [*]N[C@@H](CO[C@@H]1OC[C@@H](O[C@@H]2O[C@H](CO)[C@H](O)[C@H](O[C@@H]3O[C@H](CO)[C@H](O)[C@H](O[C@@H]4O[C@H](C(=O)[O-])[C@@H](O[C@@H]5O[C@H](CO)[C@H](O)[C@H](O[C@@H]6O[C@H](C(=O)[O-])[C@@H](O)[C@H](O)[C@H]6O)[C@H]5NC(C)=O)[C@H](O)[C@H]4O)[C@H]3O)[C@H]2O)[C@H](O)[C@H]1O)C([*])=O
- UDP (MNXM1102128; chebi:58223), C9H11N2O12P2, charge -3, SMILES O=C1C=CN([C@@H]2O[C@H](COP(=O)([O-])OP(=O)([O-])[O-])[C@@H](O)[C@H]2O)C(=O)N1
- a 3-O-[beta-D-GalNAc-(1->4)-beta-D-GlcA-(1->3)-beta-D-GalNAc-(1->4)-beta-D-GlcA-(1->3)-beta-D-Gal-(1->3)-beta-D-Gal-(1->4)-beta-D-Xyl]-L-seryl-[protein] (MNXM148368; metacycM:GalNAc-GlcA-GalNAc-GlcA-Gal-Gal-Xyl-Pr), C48H73N3O38*2, charge -2, SMILES [*]N[C@@H](CO[C@@H]1OC[C@@H](O[C@@H]2O[C@H](CO)[C@H](O)[C@H](O[C@@H]3O[C@H](CO)[C@H](O)[C@H](O[C@@H]4O[C@H](C(=O)[O-])[C@@H](O[C@@H]5O[C@H](CO)[C@H](O)[C@H](O[C@@H]6O[C@H](C(=O)[O-])[C@@H](O[C@@H]7O[C@H](CO)[C@H](O)[C@H](O)[C@H]7NC(C)=O)[C@H](O)[C@H]6O)[C@H]5NC(C)=O)[C@H](O)[C@H]4O)[C@H]3O)[C@H]2O)[C@H](O)[C@H]1O)C([*])=O
- H(+) (MNXM1; mnx:PROTON), H, charge 1, SMILES [H+]

The same reaction in each source database:
- MetaCyc: UDP-N-acetyl-alpha-D-galactosamine + a 3-O-[beta-D-GlcA-(1->3)-beta-D-GalNAc-(1->4)-beta-D-GlcA-(1->3)-beta-D-Gal-(1->3)-beta-D-Gal-(1->4)-beta-D-Xyl]-L-seryl-[protein] => a 3-O-[beta-D-GalNAc-(1->4)-beta-D-GlcA-(1->3)-beta-D-GalNAc-(1->4)-beta-D-GlcA-(1->3)-beta-D-Gal-(1->3)-beta-D-Gal-(1->4)-beta-D-Xyl]-L-seryl-[protein] + H+ + UDP
- ModelSEED: UDP-GalNAc + GlcA-GalNAc-GlcA-Gal-Gal-Xyl-Proteins = UDP + GalNAc-GlcA-GalNAc-GlcA-Gal-Gal-Xyl-Pr

Names: glucuronosyl-N-acetylgalactosaminyl-proteoglycan 4-beta-N-acetylgalactosaminyltransferase
EC numbers: 2.4.1.175 (glucuronosyl-N-acetylgalactosaminyl-proteoglycan 4-beta-N-acetylgalactosaminyltransferase)
Source identifiers: MetaCyc RXN-16325, ModelSEED rxn42167
MetaNetX MNXR120019
